Organisms with evidence: Glycine max, Arabidopsis thaliana, Brassica napus, Spinacia oleracea
Source: PlantCyc 17.0

Steps:
1. H+ + L-serine => ethanolamine + CO2 (EC 4.1.1)
   enzyme: serine decarboxylase [Brassica napus], encoded by BnSDC
   enzyme: serine decarboxylase [Spinacia oleracea], gene not recorded
   enzyme: serine decarboxylase [Arabidopsis thaliana], gene not recorded (protein AT1G43710-CPLX)
2. ethanolamine + ATP => H+ + O-phosphoethanolamine + ADP (EC 2.7.1.82)
   enzyme: ethanolamine kinase [Spinacia oleracea], gene not recorded; activated by EGTA; inhibited by Ca2+, o-phenanthroline
   enzyme: ethanolamine kinase [Glycine max], gene not recorded; inhibited by EDTA, iodoacetamide, N-ethylmaleimide
3. S-adenosyl-L-methionine + O-phosphoethanolamine => H+ + S-adenosyl-L-homocysteine + N-methylethanolamine phosphate (EC 2.1.1.103)
   enzyme: phosphoethanolamine N-methyltransferase [Spinacia oleracea], encoded by PEAMT
   enzyme: phosphoethanolamine N-methyltransferase [Daucus carota], gene not recorded; evidence: PMID 16666464. Note: N-methyltransferase activities with phosphoethanolamine, phospho-N-methylethanolamine, and phospho-N-dimethylethanolamine were detected in crude extracts of carrot. Their relative reaction rates were estimated as approximately 100:42:31, respectively. However, using crude extracts, it was not clear whether all three methylation activities came from one enzyme or multiple enzymes. In Arabidopsis and spinach, it has been reported that all three methylation activities were found in a single enzyme[PMID 10799484, 11115895].
   enzyme: phosphoethanolamine N-methyltransferase [Glycine max], gene not recorded
   enzyme: phosphoethanolamine N-methyltransferase [Arabidopsis thaliana], encoded by AT3G18000
4. S-adenosyl-L-methionine + N-methylethanolamine phosphate => H+ + N-dimethylethanolamine phosphate + S-adenosyl-L-homocysteine (EC 2.1.1.103)
   enzyme: phosphoethanolamine N-methyltransferase [Spinacia oleracea], encoded by PEAMT
   enzyme: N-methylphosphoethanolamine N-methyltransferase [Daucus carota], gene not recorded; evidence: PMID 16666464. Note: N-methyltransferase activities with phosphoethanolamine, phospho-N-methylethanolamine, and phospho-N-dimethylethanolamine were detected in crude extracts of carrot. Their relative reaction rates were estimated as approximately 100:42:31, respectively. However, using crude extracts, it was not clear whether all three methylation activities came from one enzyme or multiple enzymes. In Arabidopsis and spinach, it has been reported that all three methylation activities were found in a single enzyme[PMID 10799484, 11115895].
   enzyme: phosphoethanolamine N-methyltransferase [Arabidopsis thaliana], encoded by AT3G18000
5. S-adenosyl-L-methionine + N-dimethylethanolamine phosphate => H+ + phosphocholine + S-adenosyl-L-homocysteine (EC 2.1.1.103)
   enzyme: phosphoethanolamine N-methyltransferase [Spinacia oleracea], encoded by PEAMT
   enzyme: phosphoethanolamine N-methyltransferase [Arabidopsis thaliana], encoded by AT3G18000
6. phosphocholine + H2O => choline + phosphate (EC 3.1.3.75)
   enzyme: phosphocholine phosphatase [Spinacia oleracea], gene not recorded

Genes (3): BnSDC, PEAMT, AT3G18000

This is the pathway choline biosynthesis I

Identifier: PWY-3385
Pathway class: Choline Biosynthesis
Part of: superpathway of choline biosynthesis
Linked pathways: phosphocholine -> choline biosynthesis III; ethanolamine -> choline biosynthesis II; choline -> glycine betaine biosynthesis III (plants)
Expected taxonomic range: Magnoliopsida
References: PMID 228735, 16666464, 12215503, 11461929, 14634155, 11481443, 10799484, 12228655, 12232019, 10806254

Summary:
General information: Choline is a fundamental metabolite in plants because of its contribution to the synthesis of the membrane phospholipid phosphatidylcholine, which accounts for 40 to 60% of lipids in non-plastid plant membranes [PMID 12215503]. Choline is also a precursor for the formation of glycine betaine (glycine betaine biosynthesis III (plants)) in certain plants such as spinach, where this osmoprotectant is accumulated and confers also tolerance to salinity, drought, and other environmental stresses. In addition choline has been recognized as an essential nutrient for humans [PMID 11481443]. The choline biosynthetic pathway enables plants to decouple choline synthesis from lipid metabolism (Kennedy pathway - diacylglycerol and triacylglycerol biosynthesis) and provides them with the metabolic flexibility to adapt to environmental conditions where large and variable amounts of choline are beneficial for survival [PMID 11461929]. Pathway information: The first step in choline biosynthesis is the direct decarboxylation of serine to ethanolamine [PMID 11461929], which is catalyzed by a serine decarboxylase unique to plants [PMID 14634155]. Ethanolamine is widely recognized as the entrance compound to choline biosynthesis. The synthesis of choline from ethanolamine may take place at three parallel pathways, where three consecutive N-methylation steps are carried out either on free bases, phospho-bases, or phosphatidyl-bases [PMID 11481443]. Although choline biosynthesis accommodates different pathways in plants, most of them share the enzymatic step forming phosphoethanolamine. The N-methylation, catalyzed by the phosphoethanolamine N-methyltransferase (PEAMT), is considered to be the committing step exerting a major control over flux throughout the pathway. It has been demonstrated that the PEAMT of spinach catalyzes all three N-methylations necessary to yield phosphocholine. The confirmed intermediates of this pathway have been determined as monomethyl- and dimethylphosphoethanolamine [PMID 10799484]. However, Weretilnyk and coworkers [PMID 12228655] argued that the N-methylation of those three steps may be exercised by two different enzymes as they found a different behavior of the enzyme(s) in response to different light settings. The pathway displayed (methylation pathway) represents the main biosynthetic route as found in the chenopods family. The N-methylation may also occur species-specific on the free-base level or the phosphatidyl-base level as shown for soybean, castor bean and barley. Consequently, it has been assumed that the reactions embedded in the nucleotide and methylation pathways may be two characteristics of one overall phosphoaminoalcohol pathway for the formation of phosphatidylcholine in plants. The further metabolic fate of phosphocholine is also species-specific. Phosphocholine can either be directly dephosphorylated to release choline as observed in spinach [PMID 12232019] or incorporated into phosphatidylcholine with the subsequent release of choline, as in tobacco [PMID 10806254]. It has also been suggested that the hydrolization of sinapine yielding sinapic acid and cholin (sinapate ester biosynthesis) may contribute to the content of free choline in plants. The biosynthesis of choline appears to be regulated by a feedback response of phosphocholine inhibiting its own synthesis by decreasing N-methyltransferase (PEAMT) activities involved in the pathway [PMID 10799484]. Pre-growth of carrot and soybean suspension cells as well as Lemna paucicostata in choline enriched culture medium caused a significant decrease of methylated derivatives of phosphoethanolamine. In contrast, the activity of PEAMT was considerably increased when plants were exposed to salt stress [PMID 10799484] [PMID 12232019], which is consistent with the high demand for choline as osmoprotectant precursor in such plants.
